torosachrysone-coupling peroxygenase
Rhea reaction RHEA:84483

Enzyme classification: EC 1.11.2.7, torosachrysone-coupling peroxygenase
Equation: 2 (R)-torosachrysone + H2O2 = phlegmacin + 2 H2O + H(+)
Left side:
- 2 x (R)-torosachrysone: CHEBI:212864; formula C16H16O5, charge 0; SMILES COc1cc(O)c2c(O)c3c(cc2c1)C[C@@](C)(O)CC3=O
- H2O2 [hydrogen peroxide]: CHEBI:16240; formula H2O2, charge 0; SMILES OO
Right side:
- phlegmacin [phlegmacin(1−)]: CHEBI:233990; formula C32H29O10, charge -1; SMILES COc1cc(O)c2c(O)c3c(c(-c4c(OC)cc5cc6c(c(O)c5c4[O-])C(=O)C[C@](C)(O)C6)c2c1)C[C@@](C)(O)CC3=O
- H(+) [hydron]: CHEBI:15378; formula H, charge 1; SMILES [H+]
- 2 x H2O [water]: CHEBI:15377; formula H2O, charge 0; SMILES O
Reaction SMILES (left to right): COC1=CC(O)=C2C(=C1)/C=C1/C[C@@](C)(O)CC(=O)/C1=C/2O.COC1=CC(O)=C2C(=C1)/C=C1/C[C@@](C)(O)CC(=O)/C1=C/2O.[H]OO[H]>>COC1=CC(O)=C2C(=C1)C(C1=C(OC)/C=C3/C=C4/C[C@@](C)(O)CC(=O)/C4=C(O)/C3=C\1[O-])=C1/C[C@@](C)(O)CC(=O)/C1=C/2O.[H]O[H].[H]O[H].[H+]
Status: approved, chemically balanced.
Cross-references: MetaCyc RXN-25025; KEGG R13491

Enzymes curated in Swiss-Prot (1 proteins, 1 organisms):
- Calonarius odorifer (Mushroom) (Cortinarius odorifer): UPO1, Unspecific peroxygenase (P0DYC0; physiological direction left-to-right; experimental; PMID:38963262)

Literature: PMID:38963262
